sclareol
Mus musculus, Comparative Toxicogenomics Database, MeSH C070760

Sclareol results in decreased expression of mRNA:
- Acp5, Atp6v0d2, Ctsk, Dcstamp, Fos, Nfatc1 (PMID 33423118)

Sclareol results in decreased expression of protein:
- Acp5, Ctsk, Fos, Nfatc1 (PMID 33423118)

Sclareol results in increased expression of mRNA:
- Bglap, Ccn1, Runx2, Spp1 (PMID 33423118)

Sclareol results in decreased phosphorylation of protein:
- Akt1, Mapk1, Mapk3 (PMID 33423118)

Sclareol results in increased expression of protein:
- Ccn1, Runx2, Spp1 (PMID 33423118)

Interactions in context:
- sclareol inhibits the reaction [TNFSF11 protein results in increased expression of ACP5 mRNA] (PMID 33423118)
- sclareol inhibits the reaction [TNFSF11 protein results in increased expression of ACP5 protein] (PMID 33423118)
- sclareol inhibits the reaction [TNFSF11 protein results in increased expression of ATP6V0D2 mRNA] (PMID 33423118)
- [sclareol co-treated with SB 203580] results in increased expression of CCN1 protein (PMID 33423118)
- sclareol inhibits the reaction [TNFSF11 protein results in decreased expression of CCN1 protein] (PMID 33423118)
- sclareol inhibits the reaction [TNFSF11 protein results in increased expression of CTSK mRNA] (PMID 33423118)
- sclareol inhibits the reaction [TNFSF11 protein results in increased expression of CTSK protein] (PMID 33423118)
- sclareol inhibits the reaction [TNFSF11 protein results in increased expression of DCSTAMP mRNA] (PMID 33423118)
- sclareol inhibits the reaction [TNFSF11 protein results in increased expression of FOS mRNA] (PMID 33423118)
- sclareol inhibits the reaction [TNFSF11 protein results in increased expression of FOS protein] (PMID 33423118)
- [sclareol co-treated with TNFSF11 protein] results in decreased phosphorylation of MAPK1 protein (PMID 33423118)
- [sclareol co-treated with TNFSF11 protein] results in decreased phosphorylation of MAPK3 protein (PMID 33423118)
- sclareol inhibits the reaction [TNFSF11 protein results in increased expression of NFATC1 mRNA] (PMID 33423118)
- sclareol inhibits the reaction [TNFSF11 protein results in increased expression of NFATC1 protein] (PMID 33423118)

Effects on cell and tissue processes:
- sclareol results in decreased bone resorption, in Bone Marrow, Macrophages, Cells, Cultured (PMID 33423118)
- sclareol results in decreased cellular metabolic process, in Bone Marrow, Macrophages, Cells, Cultured (PMID 33423118)
- sclareol results in decreased cellular metabolic process, in Osteoblasts, Cells, Cultured (PMID 33423118)
- sclareol results in decreased cellular metabolic process, in Bone Marrow, Mesenchymal Stem Cells, Cells, Cultured (PMID 33423118)
- CCN1 protein promotes the reaction [sclareol results in increased osteoblast differentiation], in Osteoblasts, Cells, Cultured (PMID 33423118)
- SB 203580 promotes the reaction [sclareol results in increased osteoblast differentiation], in Osteoblasts, Cells, Cultured (PMID 33423118)
- sclareol promotes the reaction [SB 203580 results in increased osteoblast differentiation], in Osteoblasts, Cells, Cultured (PMID 33423118)
- sclareol results in increased osteoblast differentiation, in Osteoblasts, Cells, Cultured (PMID 33423118)
- SB 203580 promotes the reaction [sclareol results in decreased osteoclast differentiation], in Bone Marrow, Macrophages, Cells, Cultured (PMID 33423118)
- sclareol inhibits the reaction [TNFSF11 protein results in increased osteoclast differentiation], in Bone Marrow, Macrophages, Cells, Cultured (PMID 33423118)
- sclareol promotes the reaction [SB 203580 results in decreased osteoclast differentiation], in Bone Marrow, Macrophages, Cells, Cultured (PMID 33423118)
- sclareol results in decreased osteoclast differentiation, in Bone Marrow, Macrophages, Cells, Cultured (PMID 33423118)
- [Cadmium affects terpene metabolic process] which results in decreased abundance of sclareol, in Liver (PMID 39842396)
- [imidacloprid affects terpene metabolic process] which results in decreased abundance of sclareol, in Liver (PMID 39842396)
- [[imidacloprid co-treated with Cadmium] affects terpene metabolic process] which results in decreased abundance of sclareol, in Liver (PMID 39842396)
